Organism: Homo sapiens
Source: CORUM
Cell line: HEK293T cells
Purification: anti tag coimmunoprecipitation; molecular sieving
Reference: PMID 14500717

Subunits (2):
- DYRK1B (dual specificity tyrosine phosphorylation regulated kinase 1B): Dual specificity tyrosine-phosphorylation-regulated kinase 1B
- RANBP9 (RAN binding protein 9): Ran-binding protein 9

Complex: DYRK1B-RANBP9 complex
The DYRK1B-RANBP9 complex provides a novel control point for cell motility and invasion. RANBP9 inhibits the function of DYRK1B as a transcriptional coactivator. In gelfiltration experiments DYRK1B and RANBP9 comigrate in a 660-670 kDa complex.
Synonyms: MIRK-RANBPM complex
Functions: regulation of DNA-templated transcription; regulation of cell migration
